Organism: Homo sapiens
Category: Drug Action

## Compounds and other labels in the diagram
Warfarin

Pathway: Warfarin Drug Metabolism Action Pathway (PW144794)